dre-miR-30a-5p
Danio rerio, miRTarBase

Content: experimentally tested microRNA to target interactions; genes are those of the organism named

Repressed targets with strong evidence (2):
- smo (smoothened, frizzled class receptor): GFP reporter assay, Western blot; PMID 23755189
- dll4 (delta like canonical Notch ligand 4): FACS, Flow, In situ hybridization, Luciferase reporter assay, Northern blot, qRT-PCR, Western blot (site CUUUUUUUCUGGAUUGUUUACA); PMID 23817492
